EVI5: pathway-derived functional interactions
Reactome functional interaction network. Organism: Homo sapiens.

EVI5 is functionally linked, without direction, to [same complex, shared input] AURKB, BIRC5, CDCA8, INCENP.